zealexin biosynthesis (MetaCyc pathway; reactions matched in BKMS-react)

- (S)-beta-bisabolene synthase (EC 4.2.3.55) [Arabidopsis thaliana BS]: (2E,6E)-farnesyl diphosphate = (S)-beta-bisabolene + diphosphate
   note: natural substrates
   ids: MetaCyc RXN-8429; BRENDA BR49263
- no enzyme assigned: (4S)-4-(5,5-dimethylcyclohex-1-en-1-yl)cyclohex-1-ene-1-carbaldehyde + reduced [NADPH-hemoprotein reductase] + dioxygen = zealexin A1 + oxidized [NADPH-hemoprotein reductase] + H2O + H+
   note: natural substrates, generic, protein
   ids: MetaCyc RXN-12605
- no enzyme assigned: (S)-beta-macrocarpene + reduced [NADPH-hemoprotein reductase] + dioxygen = [(4S)-4-(5,5-dimethylcyclohex-1-en-1-yl)-cyclohex-1-en-1-yl] methanol + oxidized [NADPH-hemoprotein reductase] + H2O
   note: natural substrates, generic, protein
   ids: MetaCyc RXN-12656
- no enzyme assigned: [(4S)-4-(5,5-dimethylcyclohex-1-en-1-yl)-cyclohex-1-en-1-yl] methanol + dioxygen + reduced [NADPH-hemoprotein reductase] = (4S)-4-(5,5-dimethylcyclohex-1-en-1-yl)cyclohex-1-ene-1-carbaldehyde + H2O + oxidized [NADPH-hemoprotein reductase]
   note: natural substrates, generic, protein
   ids: MetaCyc RXN-12657
- no enzyme assigned: zealexin A1 + oxidized electron carrier = zealexin B1 + reduced two electron carrier
   note: natural substrates, generic
   ids: MetaCyc RXN-12608
- no enzyme assigned: zealexin A3 + oxidized electron carrier = zealexin A4 + reduced two electron carrier
   note: natural substrates, generic
   ids: MetaCyc RXN-19948
- (S)-beta-macrocarpene synthase (EC 5.5.1.17): (S)-beta-bisabolene = (S)-beta-macrocarpene
   note: natural substrates
   ids: MetaCyc RXN-11903; BRENDA BR49431
- no enzyme assigned: zealexin A1 = zealexin A2
   note: The source of the oxygen is not known.; natural substrates
   ids: MetaCyc RXN-12606
- no enzyme assigned: zealexin A1 = zealexin A3
   note: The source of the oxygen is not known.; natural substrates
   ids: MetaCyc RXN-12607
- no enzyme assigned: zealexin A3 = zealexin C3
   note: natural substrates
   ids: MetaCyc RXN-19640
Gene names in square brackets are Swiss-Prot proteins with that EC number.